MetaCyc pathway class: Dimethylbenzene Degradation

ModelSEED biochemistry holds 8 reactions in this class.

Broader classes: Aromatic Compound Degradation; Degradation/Utilization/Assimilation

Pathways whose reactions all fall in this class (2):
- 1,3-dimethylbenzene degradation to 3-methylbenzoate (4 reactions)
- 1,4-dimethylbenzene degradation to 4-methylbenzoate (4 reactions)